A drug

Properties:
* Formula: C22H24Cl2N2O5
* Exact mass: 466.1062
* Mol weight: 467.34

Efficacy:
* Antineoplastic, Histone methyltransferase inhibitor

Targets:
* EZH2

Pathways of the targets:
* Lysine degradation (hsa00310)
* MicroRNAs in cancer (hsa05206)

The drug described above: Mevrometostat (USAN)
KEGG drug D12845

Classification:
* Target-based classification of drugs > Enzymes > Transferases (EC2) > Methyltransferases > EZH2

Cross-references:
* CAS: 1844849-10-0
* PubChem: 497621258
* PDB-CCD: CJD[PDBj]
